Endosulfan
Sparidae, Comparative Toxicogenomics Database, MeSH D004726

Endosulfan binds to protein:
- ESR2 (PMID 19913605)
